EC 1.4.1.1, alanine dehydrogenase (SABIO-RK enzyme)
Other names: L-alanine:NAD+ oxidoreductase (deaminating); AlaDH; L-alanine dehydrogenase; NAD+-linked alanine dehydrogenase; alpha-alanine dehydrogenase; NAD+-dependent alanine dehydrogenase; alanine oxidoreductase; NADH-dependent alanine dehydrogenase
Class: Oxidoreductases > Acting on the CH-NH(2) group of donors > With NAD(+) or NADP(+) as acceptor

Reactions measured:
- NAD+ + H2O + alpha-Amino acid <-> NADH + H+ + NH3 + 2-Oxo acid
- H2O + NADP+ + alpha-Amino acid <-> H+ + NADPH + NH3 + 2-Oxo acid
- NAD+ + H2O + L-Alanine <-> Pyruvate + NADH + H+ + NH3